EC 3.4.21.38: coagulation factor XIIa (BRENDA) (part 1 of 3)
Reaction: selective cleavage of Arg-/-Ile bonds in factor VII to form factor VIIa and factor XI to form factor XIa
Class: Hydrolases > Acting on peptide bonds (peptidases) > Serine endopeptidases
Synonyms: blood-coagulation factor XIIf, blood-coagulation factor XII, activated beta, prealbumin activator, Hagemann factor, Hageman factor beta-fragment, Hageman factor, Hageman factor fragment HFf, blood-coagulation factor XIIabeta, prekallikrein activator, kallikreinogen, activator, FXII, HAF, coagulation factor XIIa, beta-FXIIa, factor XII, coagulation factor XII, FXIIa, alpha-FXIIa, blood coagulation factor XII, factor XIIa, activated factor XII, F12, coagulation beta-factor XIIa, factor XII Osaka, alphaFXIIa, single-chain FXII, beta-factor XIIa, activated coagulation factor XII

Protein in Homo sapiens: studied in [McMullen 1985, Silverberg 1982, Hojima 1982, Semba 1992, Ratnoff 1979, Que 1986, Cho 1984, Loiseau 1996, Nuijens 1989, Real 1998, Samuel 1994, Fujikawa 1981, Silverberg 1988, Yamamoto 1990, Shan 2003, Johne 2006, Schousboe 2006, Kravtsov 2009, Matsubayashi 2008, Barbasz 2009, Lombardi 2008, Okorie 2008, Stoll 2008, Schousboe 2008, Schmaier 2008]; studied in [Davis 2008, Reuner 2008, Melo 2008, Fink 2010, Vogler 2009, Chatterjee 2009a, Bork 2009, Papageorgiou 2009, Wang 2010, Jablonska 2010, Chatterjee 2009b, Decrem 2009, Suzuki 2010, Bäck 2010, MacQuarrie 2011, Iijima 2011, Kuijpers 2014, Van Der Meijden 2012, Sylman 2017, Ivanov 2017a, Ivanov 2017b, Wujak 2015, Hess 2017, Konings 2015]; patients with antiphospholipid syndrome and late-pregnancy complications [Carmona 2006]; male patients with hypercholesterolemia [Lowe 2004]; patients treated with fibrinolytic agents [Latacha 2004]; patients having suffered venous thrombosis [Gallimore 2004]; F12 (P00748) (coagulation factor XII, precursor; patients with acute ST-elevation myocardial infarction (STEMI), treated with thrombolytic therapy) [Poenitz 2006]; F12 (P00748) [Kwon 2010, Puy 2013, Dementiev 2018]
Natural substrates and products in Homo sapiens: participation of the Hageman factor-dependent system in the inflammatory response to pseudomonal infections, due to the initiation of the system by bacterial elastase [Yamamoto 1990]; increased levels of activated coagulation factor XIIa are associated with coronary heart disease, sepsis, and diabetes [Shan 2003]; roles of enzyme as a modulator of cellular adhesion, migration and vascularization [Schousboe 2006]; FXII plays a functional role in thrombus formation and stabilization during stroke, FXII is an essential component of pathologic thrombus formation but not of physiologic hemostasis [Stoll 2008]; FXIIa, but not FXII, binds in a Zn2+-independent manner to immobilized fibronectin, the binding of FXIIa to fibronectin is inhibited by gelatine and fibrin but not by heparin [Schousboe 2008]; FXII autoactivates by contact with a variety of artificial or biologic negatively charged surfaces (contact activation), resulting in blood coagulation and activation of the inflammatory kallikrein-kinin and complement systems [Schmaier 2008]; prekallikrein + H2O -> kallikrein + kallikrein prepeptide [Chatterjee 2009a, Chatterjee 2009b, Decrem 2009, Puy 2013]; hemodynamic and sympathoadrenal responses to coagulation beta-FXIIa or related new pressor protein, NPP, mechanism of action of NPP/beta-FXIIa, overview. New pressor protein, NPP, is an extrarenal, approximately 30 kDa anionic enzyme that potently elevates blood pressure (BP), heart rate (HR) and sympathoadrenal catecholamines in bioassays [Papageorgiou 2009]; coagulation factor XII is a liver-derived serine protease involved in fibrinolysis, coagulation, and inflammation, regulation of FXII expression by TGF-beta-1, a multifunctional cytokine, overview [Jablonska 2010]; factor XI + H2O -> factor XIa + ? [Van Der Meijden 2012, Puy 2013, Sylman 2017, Ivanov 2017a, Dementiev 2018, Ivanov 2017b, Wujak 2015, Hess 2017, Konings 2015]; prekallikrein + H2O -> kallikrein + ? [Ivanov 2017a]; plasma prekallikrein + H2O -> plasma kallikrein + ? [Ivanov 2017b]; plasminogen + H2O -> plasmin + ? [Konings 2015]
Substrates and products in Homo sapiens: D-Pro-Phe-Arg-4-nitroanilide + H2O -> ? [Silverberg 1982, Fujikawa 1981, Silverberg 1988]; benzyloxycarbonyl-Ala-Arg-SCH2C6H5 + H2O -> ? [Cho 1984]; benzyloxycarbonyl-Ala-Arg-SCH2CH(CH3)2 + H2O -> ? [Cho 1984]; benzyloxycarbonyl-Ala-Gly-Arg-4-nitroanilide + H2O -> ? [Cho 1984]; benzyloxycarbonyl-Ala-Phe-Arg-4-nitroanilide + H2O -> ? [Cho 1984]; benzyloxycarbonyl-Arg-SCH2CH(CH3)2 + H2O -> ? [Cho 1984]; benzyloxycarbonyl-Asn-Gly-Arg-4-nitroanilide + H2O -> ? [Cho 1984]; benzyloxycarbonyl-Asn-Phe-Arg-4-nitroanilide + H2O -> ? [Cho 1984]; benzyloxycarbonyl-Glu-Arg-SCH2CH(CH3)2 + H2O -> ? [Cho 1984]; benzyloxycarbonyl-Glu-Phe-Arg-4-nitroanilide + H2O -> ? [Cho 1984]; benzyloxycarbonyl-Gly-Arg-SCH2CH(CH3)2 + H2O -> ? [Cho 1984]; benzyloxycarbonyl-Lys-Arg-SCH2CH(CH3)2 + H2O -> ? [Cho 1984]; benzyloxycarbonyl-Lys-Gly-Arg-4-nitroanilide + H2O -> ? [Cho 1984]; benzyloxycarbonyl-Lys-Phe-Arg-4-nitroanilide + H2O -> ? (best substrate) [Cho 1984]; benzyloxycarbonyl-Met-Arg-SCH2CH(CH3)2 + H2O -> ? [Cho 1984]; benzyloxycarbonyl-Phe-Arg-SCH2CH(CH3)2 + H2O -> ? [Cho 1984]; benzyloxycarbonyl-Phe-Gly-Arg-4-nitroanilide + H2O -> ? [Cho 1984]; benzyloxycarbonyl-Phe-Phe-Arg-4-nitroanilide + H2O -> ? [Cho 1984]; benzyloxycarbonyl-Pro-Arg-SCH2CH(CH3)2 + H2O -> ? [Cho 1984]; benzyloxycarbonyl-Pro-Gly-Arg-4-nitroanilide + H2O -> ? [Cho 1984]; benzyloxycarbonyl-Pro-Phe-Arg-4-nitroanilide + H2O -> ? [Cho 1984]; benzyloxycarbonyl-Ser-Arg-SCH2CH(CH3)2 + H2O -> ? [Cho 1984]; benzyloxycarbonyl-Ser-Gly-Arg-4-nitroanilide + H2O -> ? [Cho 1984]; benzyloxycarbonyl-Ser-Phe-Arg-4-nitroanilide + H2O -> ? [Cho 1984]; benzyloxycarbonyl-Thr-Arg-SCH2CH(CH3)2 + H2O -> ? [Cho 1984]; benzyloxycarbonyl-Val-Arg-SCH2CH(CH3)2 + H2O -> ? [Cho 1984]; tert-butyloxycarbonyl-Arg-SCH2C6H5 + H2O -> ? [Cho 1984]; tert-butyloxycarbonyl-Arg-SCH2CH(CH3)2 + H2O -> ? [Cho 1984]; Nalpha-benzoyl-Ile-Glu(-OR)-Gly-Arg-4-nitroanilide + H2O -> Nalpha-benzoyl-Ile-Glu(-OR)-Gly-Arg + 4-nitroaniline [Silverberg 1988]; Nalpha-benzoyl-Ile-Glu-OCH-Gly-Arg-4-nitroanilide + H2O -> ? [Silverberg 1988]; Nalpha-benzoyl-Ile-Glu-OH-Gly-Arg-4-nitroanilide + H2O -> ? [Silverberg 1988]; Pro-Phe-Arg-4-methylcoumarin 7-amide + H2O -> ? [Silverberg 1988]; factor VII + H2O -> factor VIIa [Shan 2003]; prekallikrein + H2O -> ? [Shan 2003]; changes of plasma variations of different types of XIIa measured followed by thrombolytic therapy of patients with acute ST-elevation myocardial infarction [Poenitz 2006]; factor XI + H2O -> factor XIa + ? [Kravtsov 2009, Barbasz 2009, Okorie 2008, Stoll 2008, Schousboe 2008, Schmaier 2008, Davis 2008, MacQuarrie 2011]
Substrates and products in Homo sapiens: prekallikrein + H2O -> activated prekallikrein + ? [Barbasz 2009]; C1 esterase + H2O -> activated C1 esterase [Schmaier 2008]; prekallikrein + H2O -> activated prekallikrein [Schmaier 2008]; Boc-Gln-Gly-Arg-7-amido-4-methylcoumarin + H2O -> ? (fluorogenic substrate) [Fink 2010]; surface-catalyzed conversion of the blood zymogen factor XII, i.e. FXII or Hageman factor, to the enzyme FXIIa vis autoactivation is not specific for anionic surfaces. Surface activation is moderated by the protein composition of the fluid phase in which FXII autoactivation occurs by what appears to be a protein adsorption-competition effect. Contact activation of plasma coagulation is potentiated by assembly of activation-complex proteins, i.e. FXII, FXI, prekallikrein, and high-molecular-weight kininogen, directly onto activating surfaces (procoagulants) through specific protein/surface interactions, method evaluation, modelling and value of modeling hypotheticals, adsorption and coagulation kinetics, overview [Vogler 2009]; prekallikrein + H2O -> kallikrein + kallikrein prepeptide [Vogler 2009, Bork 2009, Bäck 2010, Iijima 2011]; usage of measurement of prekallkrein hydrolysis to kallikrein by activated factor XII at test hydrophilic clean glass and hydrophobic silanized glass surfaces in the presence of bovine serum albumin, BSA. Activation after contact of the zymogen FXII with a test hydrophobic surface to activated FXII occurs only if putatively adsorbed FXIIa is competitively displaced by BSA, overview. An anionic hydrophilic surface is not a necessary cofactor for FXIIa-mediated hydrolysis of PK, and PK hydrolysis does not need to occur by an activation complex assembled directly on an anionic, activating surface. Contact activation of FXII (autoactivation) is not specific to anionic hydrophilic surfaces. Protein-adsorption competition is an essential feature that must be included in any comprehensive mechanism of surface-induced blood coagulation. Activation of zymogen FXII to FXIIa by autoactivation [Chatterjee 2009a]; prekallikrein + H2O -> kallikrein + kallikrein prepeptide (cleavage of a single peptide bond) [Decrem 2009]; Biophen CS11-22 + H2O -> ? [MacQuarrie 2011]; Pefachrome + H2O -> ? [Van Der Meijden 2012]; S-2302 + H2O -> ? [Ivanov 2017a]; factor XII + H2O -> factor XIIa + ? (the enzyme undergoes autoactivation to alpha-fXIIa in the presence of polyphosphate) [Ivanov 2017b]; S-2251 + H2O -> ? [Konings 2015]
Activators (+) in Homo sapiens: ellagic acid activation of factor XII by negatively charged agents, e.g. ellagic acid, is not necessarily accompanied by molecular scission [Ratnoff 1979]; Dextran (dextran-mediated activation and autoactivation) [Loiseau 1996]; conformational change ion factor XII is a key event in the activation process of this molecule. This conformational change can be induced by binding of factor XII to a surface as well as by proteolytic cleavage. Monoclonal antibody F1 can also induce the conformational change, this antibody may provide a unique tool in studies of the activation of factor XII [Nuijens 1989]; factor XIIa undergoes large changes in secondary structures when exposed to low pH in the presence of dextran sulfate 500. The reaction of factor XII with dextran sulfate 500 at pH 5.3 results in loss of alpha-helical structure while at pH 8.3, in its formation. At pH 5.3 autoactivation is inhibitited. This may indicate that alpha-helical structure in factor XII plays an important role in the autoactivation mechanism [Samuel 1994]; streptokinase SK (enzyme activity in plasma increases 2fold over 60 min in patients treated with fibrinolytic agents, tissue plasminogen activator t-PA or with streptokinase SK) [Latacha 2004]; tissue plasminogen activator t-PA (enzyme activity in plasma increases 2fold over 60 min in patients treated with fibrinolytic agents, tissue plasminogen activator t-PA or with streptokinase SK) [Latacha 2004]; extracellular RNA, but not DNA, augments (auto)activation of FXII and thereby acts as a potent trigger of coagulation in vivo [Stoll 2008]; kaolin [Schmaier 2008]; Factor XII autoactivation is also initiated by misfolded or amorphous protein aggregates of transthyretin, Bence-Jones protein, glycated albumin, glycated hemoglobin, or endostatin [Schmaier 2008]; plasma kallikrein [Schmaier 2008]; a sulfated galactan with the repeated structure -4-alpha-D-Gal-p-1->3-beta-D-Gal-p-1-> from Botryocladia accidentalis induces factor XII activation, dextran sulfates with molecular size above 8 kDa also activate factor XII [Melo 2008]; TGFbeta (treatment of human lung fibroblasts with TGF-beta1 results in a time-dependent increase in FXII production, activation of p44/42, p38, JNK, and Akt, and phosphorylation and translocation into the nucleus of Smad3) [Jablonska 2010]; Kallikrein (mediates activation of the zymogen FXII) [Chatterjee 2009b]; platelet- and erythrocyte-derived microparticles initiate the formation of thrombin via the activation of factor XII [Van Der Meijden 2012]
Activators (+) in Homo sapiens: High molecular weight kininogen [Puy 2013]; long-chain polyphosphate [Puy 2013]; plasma prekallikrein [Puy 2013]; the enzyme is activated when blood is exposed to negatively-charged foreign surfaces or molecules such as RNA, DNA, misfolded proteins, and polyphosphates [Sylman 2017]; alpha-kallikrein [Ivanov 2017a]; the enzyme gets activated by contact when exposed to artificial surfaces and biological substances [Ivanov 2017a]; Polyphosphate [Ivanov 2017a, Ivanov 2017b]; exposure of blood to foreign surfaces induces reciprocal conversion of factor XII to the active protease alpha-fXIIa. These so-called contact activation is initiated through activity intrinsic to single-chain factor XII. Pre-existing alpha-fXIIa is not required for induction of contact activation [Ivanov 2017b]
Inhibitors (-) in Homo sapiens: Pro-Phe-Arg chloromethylketone (inhibits activated enzyme form and inhibits autoactivation) [Silverberg 1982]; Pumpkin seed inhibitor (the inhibitor is isolated from Cucurbita maxima, minimum MW is 3268 Da) [Hojima 1982]; Ala-Phe-Arg-chloromethylketone [Silverberg 1988]; antithrombin III [Silverberg 1988]; C1 esterase inhibitor [Silverberg 1988]; dansyl-Glu-Gly-Arg-chloromethylketone [Silverberg 1988]; Phe-Phe-Arg-chloromethylketone [Silverberg 1988]; Phe-Pro-Arg-chloromethylketone [Silverberg 1988]; Pro-Phe-Arg chloromethylketone [Silverberg 1988]; corn trypsin inhibitor (selectively binds and inhibits fXII and fXIIa in blood plasma) [Kravtsov 2009]; corn trypsin inhibitor [Okorie 2008, Bäck 2010, Puy 2013, Sylman 2017]; D-Pro-Phe-Arg-chloromethyl ketone [Stoll 2008]; corn trypsin inhibitor (inhibits the activity of FXIIa, and thus the autoactivation of FXII) [Schousboe 2008]; alpha2-Macroglobulin [Davis 2008]; C1 inhibitor [Davis 2008]; Ir-CPI (the recombinant Ixodes ricinus contact phase inhibitor, a Kunitz type protein expressed by the salivary glands of the tick Ixodes ricinus, specifically interacts with activated human contact phase factors FXIIa, FXIa, and kallikrein. Ir-CPI inhibits the activation of contact system factors, and it prolongs the activated partial thromboplastin time in vitro. Effects of Ir-CPI in vivo are determined using both venous and arterial thrombosis models, overview) [Decrem 2009]; histidine-rich glycoprotein (inhibitor of autoactivation, inhibitor of activation of factor XI) [MacQuarrie 2011]; 3-((1-aminoisoquinolin-6-yl)phenyl)boronic acid [Dementiev 2018]; antithrombin (minor inhibitory activity) [Dementiev 2018]; benzamidine [Dementiev 2018]; plasminogen activator inhibitor 1 (minor inhibitory activity) [Dementiev 2018]; serpin C1 esterase inhibitor [Dementiev 2018]; C1INH [Hess 2017]
IC50 in Homo sapiens: 0.000115 mM for histidine-rich glycoprotein (inhibitor of autoactivation, pH 7,4, 37°C) [MacQuarrie 2011]; 0.000287 mM for histidine-rich glycoprotein (inhibitor of activation of factor XI, pH 7,4, 37°C) [MacQuarrie 2011]
KM in Homo sapiens: 0.006 mM for benzyloxycarbonyl-Phe-Arg-SCH2CH(CH3)2 [Cho 1984]; 0.012 mM for benzyloxycarbonyl-Ala-Arg-SCH2C6H5 [Cho 1984]; 0.019 mM for benzyloxycarbonyl-Met-Arg-SCH2CH(CH3)2 [Cho 1984]; 0.034 mM for benzyloxycarbonyl-Ala-Arg-SCH2CH(CH3)2 [Cho 1984]; 0.036 mM for benzyloxycarbonyl-Gly-Arg-SCH2CH(CH3)2 [Cho 1984]; 0.036 mM for benzyloxycarbonyl-Pro-Arg-SCH2CH(CH3)2 [Cho 1984]; 0.046 mM for benzyloxycarbonyl-Val-Arg-SCH2CH(CH3)2 [Cho 1984]; 0.054 mM for benzyloxycarbonyl-Lys-Arg-SCH2CH(CH3)2 [Cho 1984]; 0.054 mM for benzyloxycarbonyl-Thr-Arg-SCH2CH(CH3)2 [Cho 1984]; 0.056 mM for benzyloxycarbonyl-Ser-Arg-SCH2CH(CH3)2 [Cho 1984]; 0.095 mM for tert-butyloxycarbonyl-Arg-SCH2CH(CH3)2 [Cho 1984]; 0.103 mM for benzyloxycarbonyl-Arg-SCH2CH(CH3)2 [Cho 1984]; 0.15 mM for benzyloxycarbonyl-Glu-Arg-SCH2CH(CH3)2 [Cho 1984]; 0.16 mM for benzyloxycarbonyl-Lys-Phe-Arg-4-nitroanilide [Cho 1984]; 0.18 mM for tert-butyloxycarbonyl-Arg-SCH2C6H5 [Cho 1984]; 0.66 mM for benzyloxycarbonyl-Asn-Phe-Arg-4-nitroanilide [Cho 1984]; 0.7 mM for benzyloxycarbonyl-Lys-Gly-Arg-4-nitroanilide [Cho 1984]; 0.96 mM for benzyloxycarbonyl-Ser-Phe-Arg-4-nitroanilide [Cho 1984]; 1.5 mM for benzyloxycarbonyl-Ala-Phe-Arg-4-nitroanilide [Cho 1984]; 2.7 mM for benzyloxycarbonyl-Asn-Gly-Arg-4-nitroanilide [Cho 1984]; 3.9 mM for benzyloxycarbonyl-Ala-Gly-Arg-4-nitroanilide [Cho 1984]; 6.7 mM for benzyloxycarbonyl-Pro-Gly-Arg-4-nitroanilide [Cho 1984]; 8.2 mM for benzyloxycarbonyl-Phe-Gly-Arg-4-nitroanilide [Cho 1984]; 0.018 mM for Nalpha-benzoyl-Ile-Glu(-OR)-Gly-Arg-4-nitroanilide [Silverberg 1988]; 0.021 mM for D-Pro-Phe-Arg-4-nitroanilide (0.05 M Tris-HCl, pH 8.0) [Silverberg 1988]; 0.054 mM for Pro-Phe-Arg-4-methylcoumarin 7-amide [Silverberg 1988]; 0.19 mM for D-Pro-Phe-Arg-4-nitroanilide (0.05 M Tris-HCl, pH 7.8, 0.117 M NaCl) [Silverberg 1988]; 0.0008 mM for prekallikrein (mutant enzyme R334A/R343A/R353A, at pH 7.4 and 37°C) [Ivanov 2017a]; 0.0017 mM for prekallikrein (wild type enzyme alphaFXIIa, at pH 7.4 and 37°C) [Ivanov 2017a]; 0.1 mM for S-2302 (wild type enzyme alphaFXIIa, at pH 7.4 and 37°C) [Ivanov 2017a]; 2.7 mM for S-2302 (mutant enzyme R334A/R343A/R353A, at pH 7.4 and 37°C) [Ivanov 2017a]
kcat in Homo sapiens: 2.5 s-1 for benzyloxycarbonyl-Met-Arg-SCH2CH(CH3)2 [Cho 1984]; 2.9 s-1 for tert-butyloxycarbonyl-Arg-SCH2C6H5 [Cho 1984]; 8.3 s-1 for benzyloxycarbonyl-Phe-Arg-SCH2CH(CH3)2 [Cho 1984]; 8.3 s-1 for benzyloxycarbonyl-Pro-Arg-SCH2CH(CH3)2 [Cho 1984]; 9.2 s-1 for benzyloxycarbonyl-Glu-Arg-SCH2CH(CH3)2 [Cho 1984]; 9.2 s-1 for benzyloxycarbonyl-Pro-Gly-Arg-4-nitroanilide [Cho 1984]; 9.2 s-1 for tert-butyloxycarbonyl-Arg-SCH2CH(CH3)2 [Cho 1984]; 11 s-1 for benzyloxycarbonyl-Thr-Arg-SCH2CH(CH3)2 [Cho 1984]; 13 s-1 for benzyloxycarbonyl-Ser-Arg-SCH2CH(CH3)2 [Cho 1984]; 14 s-1 for benzyloxycarbonyl-Ala-Arg-SCH2CH(CH3)2 [Cho 1984]; 14 s-1 for benzyloxycarbonyl-Phe-Gly-Arg-4-nitroanilide [Cho 1984]; 15 s-1 for benzyloxycarbonyl-Ala-Arg-SCH2C6H5 [Cho 1984]; 15 s-1 for benzyloxycarbonyl-Lys-Arg-SCH2CH(CH3)2 [Cho 1984]; 17 s-1 for benzyloxycarbonyl-Val-Arg-SCH2CH(CH3)2 [Cho 1984]; 18 s-1 for benzyloxycarbonyl-Asn-Gly-Arg-4-nitroanilide [Cho 1984]; 22 s-1 for benzyloxycarbonyl-Arg-SCH2CH(CH3)2 [Cho 1984]; 23 s-1 for benzyloxycarbonyl-Asn-Gly-Arg-4-nitroanilide [Cho 1984]; 23 s-1 for benzyloxycarbonyl-Asn-Phe-Arg-4-nitroanilide [Cho 1984]; 23 s-1 for benzyloxycarbonyl-Lys-Phe-Arg-4-nitroanilide [Cho 1984]; 25 s-1 for benzyloxycarbonyl-Lys-Gly-Arg-4-nitroanilide [Cho 1984]; 28 s-1 for benzyloxycarbonyl-Ser-Phe-Arg-4-nitroanilide [Cho 1984]; 34.6 s-1 for benzyloxycarbonyl-Ala-Phe-Arg-4-nitroanilide [Cho 1984]; 43 s-1 for benzyloxycarbonyl-Gly-Arg-SCH2CH(CH3)2 [Cho 1984]; 1.9 s-1 for Pro-Phe-Arg-4-methylcoumarin 7-amide [Silverberg 1988]; 14 s-1 for D-Pro-Phe-Arg-4-nitroanilide (0.05 M Tris-HCl, pH 8.0) [Silverberg 1988]; 15 s-1 for D-Pro-Phe-Arg-4-nitroanilide (0.05 M Tris-HCl, pH 7.8, 0.117 M NaCl) [Silverberg 1988]; 23 s-1 for Nalpha-benzoyl-Ile-Glu(-OR)-Gly-Arg-4-nitroanilide [Silverberg 1988]; 0.000062 s-1 for prekallikrein (mutant enzyme R334A/R343A/R353A, at pH 7.4 and 37°C) [Ivanov 2017a]; 0.108 s-1 for S-2302 (mutant enzyme R334A/R343A/R353A, at pH 7.4 and 37°C) [Ivanov 2017a]; 0.73 s-1 for prekallikrein (wild type enzyme alphaFXIIa, at pH 7.4 and 37°C) [Ivanov 2017a]; 11.7 s-1 for S-2302 (wild type enzyme alphaFXIIa, at pH 7.4 and 37°C) [Ivanov 2017a]
kcat/KM in Homo sapiens: 0.077 mM-1 s-1 for prekallikrein (mutant enzyme R334A/R343A/R353A, at pH 7.4 and 37°C) [Ivanov 2017a]; 0.4 mM-1 s-1 for S-2302 (mutant enzyme R334A/R343A/R353A, at pH 7.4 and 37°C) [Ivanov 2017a]; 116.7 mM-1 s-1 for S-2302 (wild type enzyme alphaFXIIa, at pH 7.4 and 37°C) [Ivanov 2017a]; 4333 mM-1 s-1 for prekallikrein (wild type enzyme alphaFXIIa, at pH 7.4 and 37°C) [Ivanov 2017a]
Specific activity in Homo sapiens: limited activation of factor XIIa is sufficient to promote plasma kallikrein activation [Johne 2006]; changes of plasma variations of different types of XIIa in relation to thrombolytic therapy by administration of tenecteplase (TNK-tpa), a thrombolytic with a high fibrin specify, blood samples obtained prior to, within, and four days after administration of thrombolytic therapy, ELISA assays measuring different types of XIIa described [Poenitz 2006]
Function in Homo sapiens: malfunction (the naturally occuring mutation of factor XII, T309K, causes hereditary angioedema without affecting FXII surface activation or kallikrein-like activity, overview) [Bork 2009]; malfunction (FXII deficiency in Korean patients leads to prolonged activated partial thromboplastin time) [Kwon 2010]; physiological function (coagulation factor XII participates in the initiation of blood coagulation, complement systems, and bradykinin generation) [Kwon 2010]; malfunction (interaction between FXII and monocyte/macrophages contributes to epithelial ovarian cancer cell invasion and metastasis of the peritoneum. After FXII treatment the cells exhibited M2-polarized phenotypes and show upregulated phagocytic potential. Transcription factors including Fra-1, Fra-2, Fos-B in the AP-1 family, oncogenes HIF-1 and Oct, and STAT-5A in the STAT family are upregulated in FXII-stimulated monocyte/macrophages) [Wang 2010]; malfunction (the JNK/Smad3 pathway plays a critical role in TGF-beta1-induced FXII expression in human lung fibroblasts implicating its possible involvement in pathological conditions characterized by elevated TGF-beta1 levels) [Jablonska 2010]; physiological function (coagulation factor XII is a liver-derived serine protease involved in fibrinolysis, coagulation, and inflammation) [Jablonska 2010]; physiological function (kallikrein-mediated activation of the blood zymogen FXII dominates the activation of human blood plasma coagulation by contact with hydrophilic or hydrophobic surfaces, i.e. procoagulants, overview) [Chatterjee 2009b]; malfunction (congenital blood coagulation factor XII deficiency is a rare coagulation disease and an autosomal recessive trait. The mutation K346N is found in the FXII gene of a patient with FXII deficiency, designated as factor XII Ofunato) [Suzuki 2010]; malfunction (genetic deficiency in FXII reduces ex vivo whole-blood thrombus and fibrin formation on immobilized plaque homogenates) [Kuijpers 2014]; physiological function (factor XII regulates the pathological process of thrombus formation on ruptured plaques. Factor XIIa bound to thrombi ensures thrombus stability) [Kuijpers 2014]; physiological function (factor XII promotes blood coagulation independent of factor XI in the presence of long-chain polyphosphates) [Puy 2013]; malfunction (factor XII inhibition decreases the fibrin formation (5fold) and fibrin density, and increases the fibrinolysis rate when fibrin formation is initiated via the contact activation pathway with long-chain polyphosphate polyP) [Sylman 2017]
Function in Homo sapiens: physiological function (the enzyme utilizes cell membrane-bound glycosaminoglycans to interact with the cell surface of human lung fibroblasts. The enzyme stimulates human lung fibroblast migration during idiopathic pulmonary fibrosis) [Wujak 2015]; physiological function (the enzyme induces activation of Erk1/2 and Akt in precision cut lung slices. Enzyme accumulation in acute respiratory distress syndrome lungs contributes to the release of pro-inflammatory mediators like interleukin (IL)-8, IL-1beta, IL-6, leukemia inhibitory factor, CXCL5 and tissue necrosis factor-alpha) [Hess 2017]; physiological function (the enzyme enhances fibrinolysis in the presence of plasminogen. The enzyme first strengthens the clot structure during clot formation and thereafter contributes towards fibrinolysis) [Konings 2015]

References:
[McMullen 1985] McMullen, B.A.; Fujikawa, K. Amino acid sequence of the heavy chain of human alpha-factor XIIa (activated Hageman factor) (1985), J. Biol. Chem., 260, 5328-5341.
[Silverberg 1982] Silverberg, M.; Kaplan, A.P. Enzymatic activities of activated and zymogen forms of human Hageman factor (factor XII) (1982), Blood, 60, 64-70.
[Hojima 1982] Hojima, Y.; Pierce, J.V.; Pisano, J.J. Pumpkin seed inhibitor of human factor XIIa (activated Hageman factor) and bovine trypsin (1982), Biochemistry, 21, 3741-3746.
[Semba 1992] Semba, U.; Yamamoto, T.; Kunisada, T.; Shibuya, Y.; Tanase, S.; Kambara, T.; Okabe, H. Primary structure of guinea-pig Hageman factor: sequence around the cleavage site differs from the human molecule (1992), Biochim. Biophys. Acta, 1159, 113-121.
[Ratnoff 1979] Ratnoff, O.D.; Saito, H. Amidolytic properties of single-chain activated Hageman factor (1979), Proc. Natl. Acad. Sci. USA, 76, 1461-1463.
[Que 1986] Que, B.G.; Davie, E.W. Characterization of a cDNA coding for human factor XII (Hageman Factor) (1986), Biochemistry, 25, 1525-1528.
[Cho 1984] Cho, K.; Tanaka, T.; Cook, R.R.; Kisiel, W.; Fujikawa, K.; Kurachi, K. Active-site mapping of bovine and human blood coagulation serine proteases using synthetic peptide 4-nitroanilide and thio ester substrates (1984), Biochemistry, 23, 644-650.
[Loiseau 1996] Loiseau, C.; Randriamahazaka, H.N.; Nigretto, J.M. Explicit constants for the dextran-sulfate-mediated activation and autoactivation of purified human factor XII (Hageman factor) (1996), Eur. J. Biochem., 239, 692-701.
[Nuijens 1989] Nuijens, J.H.; Huijbregts, C.C.M.; Eerenberg-Belmer, A.J.M.; Meijers, J.C.M.; Bouma, B.N.; Hack, C.E. Activation of the contact system of coagulation by a monoclonal antibody directed against a neodeterminant in the heavy chain region of human coagulation factor XII (Hageman factor) (1989), J. Biol. Chem., 264, 12941-12949.
[Real 1998] Real, K.J.; Masterson, B.F. Availability in pooled normal blood plasma of activated Hageman factor and kallikrein for contact induced coagulation (1998), Biochem. Soc. Trans., 26, S274.
[Samuel 1994] Samuel, M.; Samuel, E.; Villanueva, G.B. The low pH stability of human coagulation factor XII (Hageman factor) is due to reversible conformational transitions (1994), Thromb. Res., 75, 259-268.
[Fujikawa 1981] Fujikawa, K.; Davie, E.W. Human factor XII (Hageman factor) (1981), Methods Enzymol., 80, 198-211.
[Silverberg 1988] Silverberg, M.; Kaplan, A.P. Human Hageman factor and its fragments (1988), Methods Enzymol., 163, 68-80.
[Yamamoto 1990] Yamamoto, T.; Shibuya, Y.; Nishino, N.; Okabe, H.; Kambara, T. Activation of human Hageman factor by Pseudomonas aeruginosa elastase in the presence or absence of negatively charged substance in vitro (1990), Biochim. Biophys. Acta, 1038, 231-239.
[Shan 2003] Shan, J.; Baguinon, M.; Zheng, L.; Krishnamoorthi, R. Expression, refolding, and activation of the catalytic domain of human blood coagulation factor XII (2003), Protein Expr. Purif., 27, 143-149.
[Carmona 2006] Carmona, F.; Lazaro, I.; Reverter, J.C.; Tassies, D.; Font, J.; Cervera, R.; Balasch, J. Impaired factor XIIa-dependent activation of fibrinolysis in treated antiphospholipid syndrome gestations developing late-pregnancy complications (2006), Am. J. Obstet. Gynecol., 194, 457-465.
[Lowe 2004] Lowe, G.D.; Rumley, A.; McMahon, A.D.; Ford, I.; OReilly, D.S.; Packard, C.J.; Packard, C.J. Interleukin-6, fibrin D-dimer, and coagulation factors VII and XIIa in prediction of coronary heart disease (2004), Arterioscler. Thromb. Vasc. Biol., 24, 1529-1534.
[Johne 2006] Johne, J.; Blume, C.; Benz, P.M.; Pozgajova, M.; Ullrich, M.; Schuh, K.; Nieswandt, B.; Walter, U.; Renne, T. Platelets promote coagulation factor XII-mediated proteolytic cascade systems in plasma (2006), Biol. Chem., 387, 173-178.
[Latacha 2004] Latacha, M.P.; Schaiff, W.T.; Eisenberg, P.R.; Abendschein, D.R. Factor XII-dependent increases in thrombin activity induce carboxypeptidase-mediated attenuation of pharmacological fibrinolysis (2004), J. Thromb. Haemost., 2, 128-134.
[Schousboe 2006] Schousboe, I. Endothelial cells express a matrix protein which binds activated factor XII in a zinc-independent manner (2006), Thromb. Haemost., 95, 312-319.
[Gallimore 2004] Gallimore, M.J.; Harris, S.L.; Jones, D.W.; Winter, M. Plasma levels of factor XII, prekallikrein and high molecular weight kininogen in normal blood donors and patients having suffered venous thrombosis (2004), Thromb. Res., 114, 91-96.
[Poenitz 2006] Poenitz, V.; Pritchard, D.; Grundt, H.; Nilsen, D.W. Specific types of activated Factor XII increase following thrombolytic therapy with tenecteplase (2006), J. Thromb. Thrombolysis, 22, 199-203.
[Kravtsov 2009] Kravtsov, D.V.; Matafonov, A.; Tucker, E.I.; Sun, M.F.; Walsh, P.N.; Gruber, A.; Gailani, D. Factor XI contributes to thrombin generation in the absence of factor XII (2009), Blood, 114, 452-458.
[Matsubayashi 2008] Matsubayashi, H.; Sugi, T.; Suzuki, T.; Uchida, N.; Atsumi, H.; Izumi, S.; Mikami, M. Decreased factor XII activity is associated with recurrent IVF-ET failure (2008), Am. J. Reprod. Immunol., 59, 316-322.
[Barbasz 2009] Barbasz, A.; Kozik, A. The assembly and activation of kinin-forming systems on the surface of human U-937 macrophage-like cells (2009), Biol. Chem., 390, 269-275.
[Lombardi 2008] Lombardi, A.M.; Bortoletto, E.; Scarparo, P.; Scapin, M.; Santarossa, L.; Girolami, A. Genetic study in patients with factor XII deficiency: a report of three new mutations exon 13 (Q501STOP), exon 14 (P547L) and -13C>T promoter region in three compound heterozygotes (2008), Blood Coagul. Fibrinolysis, 19, 639-643.
[Okorie 2008] Okorie, U.M.; Denney, W.S.; Chatterjee, M.S.; Neeves, K.B.; Diamond, S.L. Determination of surface tissue factor thresholds that trigger coagulation at venous and arterial shear rates: amplification of 100 fM circulating tissue factor requires flow (2008), Blood, 111, 3507-3513.
[Stoll 2008] Stoll, G.; Kleinschnitz, C.; Nieswandt, B. Molecular mechanisms of thrombus formation in ischemic stroke: novel insights and targets for treatment (2008), Blood, 112, 3555-3562.
[Schousboe 2008] Schousboe, I.; Nystrom, B.T.; Hansen, G.H. Differential binding of factor XII and activated factor XII to soluble and immobilized fibronectin--localization of the Hep-1/Fib-1 binding site for activated factor XII (2008), FEBS J., 275, 5161-5172.
[Schmaier 2008] Schmaier, A.H. The elusive physiologic role of Factor XII (2008), J. Clin. Invest., 118, 3006-3009.
[Davis 2008] Davis, A.E.; Mejia, P.; Lu, F. Biological activities of C1 inhibitor (2008), Mol. Immunol., 45, 4057-4063.
[Reuner 2008] Reuner, K.H.; Jenetzky, E.; Aleu, A.; Litfin, F.; Mellado, P.; Kloss, M.; Juettler, E.; Grau, A.J.; Rickmann, H.; Patscheke, H.; Lichy, C. Factor XII C46T gene polymorphism and the risk of cerebral venous thrombosis (2008), Neurology, 70, 129-132.
[Melo 2008] Melo, F.R.; Mourao, P.A. An algal sulfated galactan has an unusual dual effect on venous thrombosis due to activation of factor XII and inhibition of the coagulation proteases (2008), Thromb. Haemost., 99, 531-538.
[Fink 2010] Fink, H.; Faxaelv, L.; Molnar, G.F.; Drotz, K.; Risberg, B.; Lindahl, T.L.; Sellborn, A. Real-time measurements of coagulation on bacterial cellulose and conventional vascular graft materials (2010), Acta Biomater., 6, 1125-1130.
[Vogler 2009] Vogler, E.A.; Siedlecki, C.A. Contact activation of blood-plasma coagulation (2009), Biomaterials, 30, 1857-1869.
[Chatterjee 2009a] Chatterjee, K.; Thornton, J.L.; Bauer, J.W.; Vogler, E.A.; Siedlecki, C.A. Moderation of prekallkrein-factor XII interactions in surface activation of coagulation by protein-adsorption competition (2009), Biomaterials, 30, 4915-4920.
[Bork 2009] Bork, K.; Kleist, R.; Hardt, J.; Witzke, G. Kallikrein-kinin system and fibrinolysis in hereditary angioedema due to factor XII gene mutation Thr309Lys (2009), Blood Coagul. Fibrinolysis, 20, 325-332.
[Kwon 2010] Kwon, M.J.; Kim, H.J.; Lee, K.O.; Jung, C.W.; Kim, S.H. Molecular genetic analysis of Korean patients with coagulation factor XII deficiency (2010), Blood Coagul. Fibrinolysis, 21, 308-312.
[Papageorgiou 2009] Papageorgiou, P.C.; Simos, D.; Boomsma, F.; Rojkjaer, R.; Osmond, D.H. Angiotensin converting enzyme-regulated, noncholinergic sympathoadrenal catecholamine release mediates the cardiovascular actions of human new pressor protein related to coagulation beta-factor XIIa (2009), Can. J. Cardiol., 25, e100-e108.
[Wang 2010] Wang, R.; Zhang, T.; Ma, Z.; Wang, Y.; Cheng, Z.; Xu, H.; Li, W.; Wang, X. The interaction of coagulation factor XII and monocyte/macrophages mediating peritoneal metastasis of epithelial ovarian cancer (2010), Gynecol. Oncol., 117, 460-466.
[Jablonska 2010] Jablonska, E.; Markart, P.; Zakrzewicz, D.; Preissner, K.T.; Wygrecka, M. Transforming growth factor-beta1 induces expression of human coagulation factor XII via Smad3 and JNK signaling pathways in human lung fibroblasts (2010), J. Biol. Chem., 285, 11638-11651.
[Chatterjee 2009b] Chatterjee, K.; Guo, Z.; Vogler, E.; Siedlecki, C. Contributions of contact activation pathways of coagulation factor XII in plasma (2009), J. Biomed. Mater. Res. A, 90, 27-34.
[Decrem 2009] Decrem, Y.; Rath, G.; Blasioli, V.; Cauchie, P.; Robert, S.; Beaufays, J.; Frere, J.M.; Feron, O.; Dogne, J.M.; Dessy, C.; Vanhamme, L.; Godfroid, E. Ir-CPI, a coagulation contact phase inhibitor from the tick Ixodes ricinus, inhibits thrombus formation without impairing hemostasis (2009), J. Exp. Med., 206, 2381-2395.
[Suzuki 2010] Suzuki, K.; Murai, K.; Suwabe, A.; Ishida, Y. Factor XII Ofunato: Lys346Asn mutation associated with blood coagulation factor XII deficiency causes impaired secretion through a proteasome-mediated degradation (2010), Thromb. Res., 125, 438-443.
[Bäck 2010] Bäck, J.; Sanchez, J.; Elgue, G.; Ekdahl, K.; Nilsson, B. Activated human platelets induce factor XIIa-mediated contact activation (2010), Biochem. Biophys. Res. Commun., 391, 11-17.
[MacQuarrie 2011] MacQuarrie, J.L.; Stafford, A.R.; Yau, J.W.; Leslie, B.A.; Vu, T.T.; Fredenburgh, J.C.; Weitz, J.I. Histidine-rich glycoprotein binds factor XIIa with high affinity and inhibits contact-initiated coagulation (2011), Blood, 117, 4134-4141.
[Iijima 2011] Iijima, K.; Arakawa, Y.; Sugahara, Y.; Matsushita, M.; Moriguchi, Y.; Shimohiro, H.; Nakagawa, M. Factor XII Osaka: Abnormal factor XII with partially defective prekallikrein cleavage activity (2011), Thromb. Haemost., 105, 473-478.
[Kuijpers 2014] Kuijpers, M.J.; van der Meijden, P.E.; Feijge, M.A.; Mattheij, N.J.; May, F.; Govers-Riemslag, J.; Meijers, J.C.; Heemskerk, J.W.; Renne, T.; Cosemans, J.M. Factor XII regulates the pathological process of thrombus formation on ruptured plaques (2014), Arterioscler. Thromb. Vasc. Biol., 34, 1674-1680.
[Van Der Meijden 2012] Van Der Meijden, P.E.; Van Schilfgaarde, M.; Van Oerle, R.; Renne, T.; ten Cate, H.; Spronk, H.M. Platelet- and erythrocyte-derived microparticles trigger thrombin generation via factor XIIa (2012), J. Thromb. Haemost., 10, 1355-1362.
[Puy 2013] Puy, C.; Tucker, E.I.; Wong, Z.C.; Gailani, D.; Smith, S.A.; Choi, S.H.; Morrissey, J.H.; Gruber, A.; McCarty, O.J. Factor XII promotes blood coagulation independent of factor XI in the presence of long-chain polyphosphates (2013), J. Thromb. Haemost., 11, 1341-1352.
[Sylman 2017] Sylman, J.; Daalkhaijav, U.; Zhang, Y.; Gray, E.; Farhang, P.; Chu, T.; Zilberman-Rudenko, J.; Puy, C.; Tucker, E.; Smith, S.; Morrissey, J.; Walker, T.; Nan, X.; Gruber, A.; McCarty, O. Differential roles for the coagulation factors XI and XII in regulating the physical biology of fibrin (2017), Ann. Biomed. Eng., 45, 1328-1340 .
[Ivanov 2017a] Ivanov, I.; Matafonov, A.; Sun, M.F.; Cheng, Q.; Dickeson, S.K.; Verhamme, I.M.; Emsley, J.; Gailani, D. Proteolytic properties of single-chain factor XII a mechanism for triggering contact activation (2017), Blood, 129, 1527-1537 .
[Dementiev 2018] Dementiev, A.; Silva, A.; Yee, C.; Li, Z.; Flavin, M.T.; Sham, H.; Partridge, J.R. Structures of human plasma beta-factor XIIa cocrystallized with potent inhibitors (2018), Blood Adv., 2, 549-558 .
[Ivanov 2017b] Ivanov, I.; Matafonov, A.; Gailani, D. Single-chain factor XII a new form of activated factor XII (2017), Curr. Opin. Hematol., 24, 411-418 .
[Wujak 2015] Wujak, L.; Didiasova, M.; Zakrzewicz, D.; Frey, H.; Schaefer, L.; Wygrecka, M. Heparan sulfate proteoglycans mediate factor XIIa binding to the cell surface (2015), J. Biol. Chem., 290, 7027-7039 .
[Hess 2017] Hess, R.; Wujak, L.; Hesse, C.; Sewald, K.; Jonigk, D.; Warnecke, G.; Fieguth, H.G.; de Maat, S.; Maas, C.; Bonella, F.; Preissner, K.T.; Weiss, B.; Schaefer, L.; Kuebler, W.M.; Markart, P.; Wygrecka, M. Coagulation factor XII regulates inflammatory responses in human lungs (2017), Thromb. Haemost., 117, 1896-1907 .
[Konings 2015] Konings, J.; Hoving, L.R.; Ariens, R.S.; Hethershaw, E.L.; Ninivaggi, M.; Hardy, L.J.; de Laat, B.; Ten Cate, H.; Philippou, H.; Govers-Riemslag, J.W. The role of activated coagulation factor XII in overall clot stability and fibrinolysis (2015), Thromb. Res., 136, 474-480 .